EC 2.4.1.41: polypeptide N-acetylgalactosaminyltransferase (BRENDA) (part 6 of 8)
Reaction: UDP-N-acetyl-alpha-D-galactosamine + polypeptide = UDP + N-acetyl-alpha-D-galactosaminyl-polypeptide

Miwa, H.E.; Gerken, T.A.; Jamison, O.; Tabak, L.A. Isoform-specific O-glycosylation of osteopontin and bone sialoprotein by polypeptide N-acetylgalactosaminyltransferase-1 (2010), J. Biol. Chem., 285, 1208-1219.
Organisms: Mus musculus
Protein: C57BL/6 wild-type, isozyme ppGalNAcT-1, encoded by gene Galnt1, and isozymes ppGalNAcT-2, and ppGalNAcT-3
Natural substrates and products: UDP-GalNAc polypeptide:N-acetylgalactosaminyltransferase catalyzes the first step in the mucin-type O-glycan biosynthesis pathway by transferring GalNAc to Ser or Thr residues in a protein from the sugar donor UDP-GalNAc; UDP-N-acetyl-D-galactosamine + bone sialoprotein -> UDP + UDP-N-acetyl-D-galactosaminyl-bone sialoprotein (preferred substrate of isozyme ppGalNAcT-1, glycosylation of Thr101, Ser131, Thr199, and Ser214, glycosylation pattern, overview); UDP-N-acetyl-D-galactosamine + osteopontin -> UDP + N-acetyl-D-galactosaminyl-osteopontin (preferred substrate of isozyme ppGalNAcT-1, glycosylation pattern, overview)
Function: physiological function (UDP-GalNAc polypeptide:N-acetylgalactosaminyltransferases regulate the mucin-type O-glycan biosynthesis)
Source tissue: bone (isozymes ppGalNAcT-1, ppGalNAcT-2, and ppGalNAcT-3, expression patterns, overview. Expression of isozyme ppGalNAcT-1 especially in calvaria and tibia); osteoblast
Variants: generation of Galnt1 null mice, that show reduced glycosylation of bone sialoprotein and osteopontin Ser and Thr residues speficially glycosylated by isozyme ppGalNAcT-1, overview
Subunits: x * 57000, recombinant isozyme ppGalNAcT-1, SDS-PAGE, x * 60000, recombinant isozyme ppGalNAcT-2, SDS-PAGE
Molecular weight: 57000 Da (x * 57000, recombinant isozyme ppGalNAcT-1, SDS-PAGE, x * 60000, recombinant isozyme ppGalNAcT-2, SDS-PAGE); 60000 Da (x * 57000, recombinant isozyme ppGalNAcT-1, SDS-PAGE, x * 60000, recombinant isozyme ppGalNAcT-2, SDS-PAGE)
Cloning: isozymes ppGalNAcT-1, ppGalNAcT-2, and ppGalNAcT-3, recombinant expression of the His-tagged isozymes ppGalNAcT-1, ppGalNAcT-2 in Pichia pastoris and of isozyme ppGalNAcT-3 in COS-7 cells, secretion of the recombinant proteins
Purification: recombinant His-tagged isozymes ppGalNAcT-1 and ppGalNAcT-2 from Pichia pastoris medium by nickel affinity chromatography, the tag is cleaved off by TEV protease, recombinant isozyme ppGalNAcT-3t from medium of COS-7 cells
Names used: the enzyme belongs to the family of UDP-GalNAc polypeptide:N-acetylgalactosaminyltransferases, i.e. ppGalNAcTs; polypeptide N-acetylgalactosaminyltransferase-1; ppGalNAcT; UDP-GalNAc polypeptide:N-acetylgalactosaminyltransferase

Gomes, J.; Marcos, N.T.; Berois, N.; Osinaga, E.; Magalhaes, A.; Pinto-de-Sousa, J.; Almeida, R.; Gaertner, F.; Reis, C.A. Expression of UDP-N-acetyl-D-galactosamine: polypeptide N-acetylgalactosaminyltransferase-6 in gastric mucosa, intestinal metaplasia, and gastric carcinoma (2009), J. Histochem. Cytochem., 57, 79-86.
Organisms: Homo sapiens
Function: malfunction (aberrant mucin O-glycosylation is often observed in cancer and is characterized by the expression of immature simple mucin-type carbohydrate antigens. Altered expression of ppGalNAc-Ts can be one of the mechanisms that explain the changes in mucin O-glycosylation during malignant transformation); physiological function (ppGalNAc-T6 is one of the enzymes responsible for the initial step in mucin O-glycosylation)
Source tissue: gastric carcinoma cell (expression analysis of ppGalNAc-T6 in gastric mucosa, intestinal metaplasia, and gastric carcinomas, the isozyme shows a heterogeneous expression and staining pattern); stomach (expression analysis of ppGalNAc-T6 in gastric mucosa, intestinal metaplasia, and gastric carcinomas)
Names used: ppGalNAc-T6; UDP-N-acetyl-D-galactosamine: polypeptide N-acetylgalactosaminyltransferase-6

Guda, K.; Moinova, H.; He, J.; Jamison, O.; Ravi, L.; Natale, L.; Lutterbaugh, J.; Lawrence, E.; Lewis, S.; Willson, J.K.; Lowe, J.B.; Wiesner, G.L.; Parmigiani, G.; Barnholtz-Sloan, J.; Dawson, D.W.; Velculescu, V.E.; Kinzler, K.W.; Papadopoulos, N.; Vogelstein, B.; Willis, J.; Gerken, T.A.; Markowitz, Inactivating germ-line and somatic mutations in polypeptide N-acetylgalactosaminyltransferase 12 in human colon cancers (2009), Proc. Natl. Acad. Sci. USA, 106, 12921-12925.
Organisms: Homo sapiens
Protein: GALNT12 (Q8IXK2)
Substrates and products: UDP-N-acetyl-D-galactosamine + GTTPSPVPTTSTTSA -> UDP + N-acetyl-D-galactosaminyl-[GTTPSPVPTTSTTSA] (i.e. Muc5Ac peptide, multiple possible binding sites for N-acetyl-D-galactosamine on the peptide)
Metals and ions: Mn2+
Function: malfunction (mutation of the enzyme might be involved in development of cancer); physiological function (the GALNT enzyme plays a role in initiating mucin type O-linked protein glycosylation)
Source tissue: colonic carcinoma cell; V400 cell (a colon cancer cell line); V866 cell (a colon cancer cell line)
Variants: C479F (naturally occuring mutation); D261N (naturally occuring mutation, the mutant activity is slightly reduced compared to the wild-type enzyme); D303N (naturally occuring mutation, the mutant activity is reduced by 60% compared to the wild-type enzyme); E119V (naturally occuring mutation, the mutant activity is slightly increased compared to the wild-type enzyme); E341D (naturally occuring mutation); G272R (naturally occuring mutation, the mutant activity is slightly reduced compared to the wild-type enzyme); G3E (naturally occuring mutation, the mutant activity is slightly reduced compared to the wild-type enzyme); G46R (naturally occuring mutation, the mutant activity is unaltered compared to the wild-type enzyme); identification of somatic and germ-line mutations in GALNT12 in individuals with colon cancer, each of the 8 GALNT12 mutations identified inactivates the normal function of the GALNT enzyme in initiating mucin type O-linked protein glycosylation, overview; R297W (naturally occuring mutation, the mutant activity is reduced by about 95% compared to the wild-type enzyme); R373H (naturally occuring mutation, the mutant activity is reduced by about 97% compared to the wild-type enzyme); R382H (naturally occuring mutation, the mutant activity is almost completely inactive); R552K (naturally occuring mutation, the mutant activity is unaltered compared to the wild-type enzyme); T491M (naturally occuring mutation, the mutant activity is reduced by about 98% compared to the wild-type enzyme); Y395X (naturally occuring mutation, the mutant activity is inactive)
pH optimum: 7.4 (assay at)
Temperature optimum: 37 °C (assay at)
Cloning: GALNT12, DNA and amino acid sequence determination and analysis, genotyping, recombinant expression of tagged wild-type and mutant enzymes
Names used: GALNT12; polypeptide N-acetylgalactosaminyltransferase 12

Zlocowski, N.; Sendra, V.G.; Lorenz, V.; Villarreal, M.A.; Jorge, A.; Nunez, Y.; Bennett, E.P.; Clausen, H.; Nores, G.A.; Irazoqui, F.J. Catalytic and glycan-binding abilities of ppGalNAc-T2 are regulated by acetylation (2011), Biochem. Biophys. Res. Commun., 410, 140-145.
Organisms: Homo sapiens
Substrates and products: UDP-GalNAc + HGVTSAPDTRPAPGSTAPPA -> UDP + ?; UDP-GalNAc + PTTTPISTTTMVTPTPTPTC -> UDP + ?; UDP-GalNAc + VLTTTATTPTA -> UDP + ?
Post-translational modification: enzyme activity is reduced up to 95% by in vitro acetylation of residue K103, S109, K111, K363, S373, K521 and S529
Cloning: soluble His-tagged protein (cytosolic tail and transmembrane domain removed) expressed in Sf9 cells
Purification: immobilized metal ion affinity chromatography (Ni2+)
Names used: polypeptide GalNAc transferase 2; ppGalNAc-T2

Schjoldager, K.T.; Clausen, H. Site-specific protein O-glycosylation modulates proprotein processing - Deciphering specific functions of the large polypeptide GalNAc-transferase gene family (2012), Biochim. Biophys. Acta, 1820, 2079-2094.
Organisms: Homo sapiens
Function: metabolism (GalNAc-type protein O-glycosylation is important in modulating protein processing, O-linked glycans have important biological functions)
Names used: polypeptide GalNAc-transferase; UDP-GalNAc:polypeptide N-acetylgalactosaminyltransferase

Yoshimura, Y.; Nudelman, A.S.; Levery, S.B.; Wandall, H.H.; Bennett, E.P.; Hindsgaul, O.; Clausen, H.; Nishimura, S. Elucidation of the sugar recognition ability of the lectin domain of UDP-GalNAc:polypeptide N-acetylgalactosaminyltransferase 3 by using unnatural glycopeptide substrates (2012), Glycobiology, 22, 429-438.
Organisms: Homo sapiens
Substrates and products: UDP-N-acetyl-alpha-D-galactosamine + (glycosylated GTTPSPVPTTSTTSAP) -> UDP + ? (natural-type (alpha-GalNAc-O-Thr) and unnatural-type (beta-GalNAc-O-Thr, alpha-Fuc-O-Thr and beta-GlcNAc-O-Thr) glycosylated); UDP-N-acetyl-alpha-D-galactosamine + GTTPSPVPTTSTTSAP -> UDP + ?
Function: physiological function (the lectin domain strictly recognizes GalNAc on the substrate and this specificity controls the glycosylation pathway)
Variants: D519H (inactivated lectin domain)
Cloning: His tagged truncated protein expressed in High Five cells
Purification: ion exchange chromatography
Names used: UDP-GalNAc:polypeptide N-acetylgalactosaminyltransferase 3; uridine diphosphate-GalNAc:polypeptide N-acetylgalactosaminyltransferase 3

Li, X.; Wang, J.; Li, W.; Xu, Y.; Shao, D.; Xie, Y.; Xie, W.; Kubota, T.; Narimatsu, H.; Zhang, Y. Characterization of ppGalNAc-T18, a member of the vertebrate-specific Y subfamily of UDP-N-acetyl-alpha-D-galactosamine:polypeptide N-acetylgalactosaminyltransferases (2012), Glycobiology, 22, 602-615.
Organisms: Homo sapiens
Protein: GalNAc-T18 (Q58A54)
Substrates and products: no activity toward classical substrates
Localisation: endoplasmic reticulum
Source tissue: DAUDI cell; Lu134B cell (lung small-cell carcinoma cell line); PC-7 cell; SBC-1 cell (lung small-cell carcinoma cell line); U251 cell (glioblastoma cell line)
Cloning: FLAG fusion protein (amino acid residue 42-607 (catalytic region and lectin domain)) expressed in HEK293T cells
Purification: anti-FLAG m2 affinity chromatography
Names used: UDP-GalNAc:polypeptide N-acetylgalactosaminyltransferase 18 (member of Y subfamily (together with UDP-GalNAc:polypeptide N-acetylgalactosaminyltransferase 8, 9 and 17))

Raman, J.; Guan, Y.; Perrine, C.L.; Gerken, T.A.; Tabak, L.A. UDP-N-acetyl-alpha-D-galactosamine:polypeptide N-acetylgalactosaminyltransferases: completion of the family tree (2012), Glycobiology, 22, 768-777.
Organisms: Homo sapiens
Substrates and products: most active with partially glycosylated MUC5AC (by a combination of UDP-N-acetyl-alpha-D-galactosamine:polypeptide N-acetylgalactosaminyltransferase 1 and UDP-N-acetyl-alpha-D-galactosamine:polypeptide N-acetylgalactosaminyltransferase 2); no activity observed with substrate peptides of other UDP-N-acetyl-alpha-D-galactosamine:polypeptide N-acetylgalactosaminyltransferases; UDP-N-acetyl-alpha-D-galactosamine + Ac-CIRIQRGPGRAFVTIGKIGNMR -> UDP + ?; UDP-N-acetyl-alpha-D-galactosamine + Ac-QATEYEYLDYDFLPETEPPEM -> UDP + ?; UDP-N-acetyl-alpha-D-galactosamine + AHGVTSAPDTR -> UDP + ?; UDP-N-acetyl-alpha-D-galactosamine + GAGAEAPTPAPAGAGK -> UDP + ?; UDP-N-acetyl-alpha-D-galactosamine + GTTAKPTTLKPTE -> UDP + ?; UDP-N-acetyl-alpha-D-galactosamine + GTTPSPVPTTSTTSAP -> UDP + GT[GalNAc]TPSPVPTTSTTSAP; UDP-N-acetyl-alpha-D-galactosamine + GTTPSPVPTTSTTSAP -> UDP + GT[GalNAc]TPSPVPTTST[GalNAc]TSAP (product: glycosylation at Thr-3 and Thr-13); UDP-N-acetyl-alpha-D-galactosamine + GTTPSPVPTTSTTSAP -> UDP + GT[GalNAc]TP[GalNAc]SPVPTTSTTSAP; UDP-N-acetyl-alpha-D-galactosamine + GTTPSPVPTTST[GalNAc]TSAP -> UDP + ?; UDP-N-acetyl-alpha-D-galactosamine + GTTPSPVPTTST[GalNAc]TSAP -> UDP + GT[GalNAc]TPSPVPTTST[GalNAc]TSAP; UDP-N-acetyl-alpha-D-galactosamine + GTTPSPVPTTST[GalNAc]TSAP -> UDP + GT[GalNAc]TP[GalNAc]SPVPTTST[GalNAc]TSAP; UDP-N-acetyl-alpha-D-galactosamine + GT[GalNAc]TPSPVPTTSTTSAP -> UDP + ?; UDP-N-acetyl-alpha-D-galactosamine + GT[GalNAc]TPSPVPTTSTTSAP -> UDP + GT[GalNAc]TPSPVPTTS[GalNAc]T[GalNAc]TSAP; UDP-N-acetyl-alpha-D-galactosamine + GT[GalNAc]TPSPVPTTSTTSAP -> UDP + G[GalNAc]T[GalNAc]TPSPVPTTST[GalNAc]TSAP; UDP-N-acetyl-alpha-D-galactosamine + GT[GalNAc]TPSPVPTTST[GalNAc]TSAP -> UDP + GT[GalNAc]TPSPVPTTS[GalNAc]T[GalNAc]TSAP; UDP-N-acetyl-alpha-D-galactosamine + PDTRPAPGSTAPPAC -> UDP + ?; UDP-N-acetyl-alpha-D-galactosamine + PSTPPTPSPSTPPTPSPS -> UDP + ?; UDP-N-acetyl-alpha-D-galactosamine + PTTDSTTPAPTTK -> UDP + ?; UDP-N-acetyl-alpha-D-galactosamine + SPTTSTPISSTPQPTS -> UDP + ?
KM: for GT[GalNAc]TPSPVPTTST[GalNAc]TSAP (KM >2 mM); 0.035 mM for GT[GalNAc]TPSPVPTTSTTSAP (pH not specified in the publication, 37°C); 0.067 mM for GTTPSPVPTTSTTSAP (pH not specified in the publication, 37°C); 0.108 mM for PTTDSTTPAPTTK (pH not specified in the publication, 37°C); 0.111 mM for GTTPSPVPTTSTTSAP (pH not specified in the publication, 37°C); 0.115 mM for GTTPSPVPTTST[GalNAc]TSAP (pH not specified in the publication, 37°C); 0.124 mM for PTTDSTTPAPTTK (pH not specified in the publication, 37°C); 0.13 mM for GTTPSPVPTTST[GalNAc]TSAP (pH not specified in the publication, 37°C); 0.171 mM for GTTPSPVPTTSTTSAP (pH not specified in the publication, 37°C); 0.172 mM for PTTDSTTPAPTTK (pH not specified in the publication, 37°C); 0.206 mM for GT[GalNAc]TPSPVPTTST[GalNAc]TSAP (pH not specified in the publication, 37°C); 0.263 mM for GT[GalNAc]TPSPVPTTSTTSAP (pH not specified in the publication, 37°C); 0.299 mM for GT[GalNAc]TPSPVPTTSTTSAP (pH not specified in the publication, 37°C); 0.332 mM for GT[GalNAc]TPSPVPTTSTTSAP (pH not specified in the publication, 37°C); 0.344 mM for GTTPSPVPTTSTTSAP (pH not specified in the publication, 37°C); 0.353 mM for GTTPSPVPTTST[GalNAc]TSAP (pH not specified in the publication, 37°C); 0.46 mM for GTTPSPVPTTST[GalNAc]TSAP (pH not specified in the publication, 37°C)
Source tissue: brain; heart; lung; prostate gland; spinal cord; testis; thymus; thyroid gland
Cloning: FLAG fusion transmembrane deletion construct expressed in COS7 cells
Purification: anti-FLAG m2 affinity chromatography
Names used: UDP-N-acetyl-alpha-D-galactosamine:polypeptide N-acetylgalactosaminyltransferase 1; UDP-N-acetyl-alpha-D-galactosamine:polypeptide N-acetylgalactosaminyltransferase 13; UDP-N-acetyl-alpha-D-galactosamine:polypeptide N-acetylgalactosaminyltransferase 13V1 (splice variant 1 of UDP-N-acetyl-alpha-D-galactosamine:polypeptide N-acetylgalactosaminyltransferase 13, a 198 bp intron between exons 10 and 11 is not spliced out resulting in alteration of the lectin domain); UDP-N-acetyl-alpha-D-galactosamine:polypeptide N-acetylgalactosaminyltransferase 16; UDP-N-acetyl-alpha-D-galactosamine:polypeptide N-acetylgalactosaminyltransferase 17; UDP-N-acetyl-alpha-D-galactosamine:polypeptide N-acetylgalactosaminyltransferase 18; UDP-N-acetyl-alpha-D-galactosamine:polypeptide N-acetylgalactosaminyltransferase 19; UDP-N-acetyl-alpha-D-galactosamine:polypeptide N-acetylgalactosaminyltransferase 20

Hua, D.; Shen, L.; Xu, L.; Jiang, Z.; Zhou, Y.; Yue, A.; Zou, S.; Cheng, Z.; Wu, S. Polypeptide N-acetylgalactosaminyltransferase 2 regulates cellular metastasis-associated behavior in gastric cancer (2012), Int. J. Mol. Med., 30, 1267-1274.
Organisms: Homo sapiens
Expression: up-regulated (upregulation in SGC-7901 cells inhibits proliferation in vitro)
Source tissue: A-549 cell; HO-8910 cell (ovarian cancer cell); SGC-7901 cell; SHG-44 cell; SHI-1 cell (leukemia cell)
Cloning: overexpressed in SGC-7901 cell
Names used: polypeptide N-acetylgalactosaminyltransferase 2; ppGalNAc-T2

Park, J.H.; Katagiri, T.; Chung, S.; Kijima, K.; Nakamura, Y. Polypeptide N-acetylgalactosaminyltransferase 6 disrupts mammary acinar morphogenesis through O-glycosylation of fibronectin (2011), Neoplasia, 13, 320-326.
Organisms: Homo sapiens
Function: malfunction (Overexpression of polypeptide N-acetylgalactosaminyltransferase 6 induces epithelial-to-mesenchymal transition-like morphologic alterations)
Names used: polypeptide N-acetylgalactosaminyltransferase 6

Schjoldager, K.; Vakhrushev, S.; Kong, Y.; Steentoft, C.; Nudelman, A.; Pedersen, N.; Wandall, H.; Mandel, U.; Bennett, E.; Levery, S.; Clausen, H. Probing isoform-specific functions of polypeptide GalNAc-transferases using zinc finger nuclease glycoengineered SimpleCells (2012), Proc. Natl. Acad. Sci. USA, 109, 9893-9898.
Organisms: Homo sapiens
Function: physiological function (site-specific O-glycosylation inhibits proprotein activation of the lipase inhibitor ANGPTL3 in HepG2 cells)
Cloning: truncated protein expressed in insect cells
Names used: polypeptide GalNAc-transferase 2

Lira-Navarrete, E.; Iglesias-Fernandez, J.; Zandberg, W.F.; Companon, I.; Kong, Y.; Corzana, F.; Pinto, B.M.; Clausen, H.; Peregrina, J.M.; Vocadlo, D.J.; Rovira, C.; Hurtado-Guerrero, R. Substrate-guided front-face reaction revealed by combined structural snapshots and metadynamics for the polypeptide N-acetylgalactosaminyltransferase 2 (2014), Angew. Chem. Int. Ed. Engl., 53, 8206-8210.
Organisms: Homo sapiens
Natural substrates and products: UDP-N-acetyl-alpha-D-galactosamine + polypeptide -> UDP + N-acetyl-alpha-D-galactosaminyl-polypeptide
Function: physiological function (the enzyme is involved in disorders of lipid metabolism)
Names used: GalNAc-T2; polypeptide GalNAc-transferase 2

Irazoqui, F.; Zlocowski, N.; Lorenz, V.; Bennett, E.; Clausen, H.; Nores, G. An acetylation site in lectin domain modulates the biological activity of polypeptide GalNAc-transferase-2 (2013), Biol. Chem., 394, 69-77.
Organisms: Homo sapiens
Natural substrates and products: UDP-N-acetyl-alpha-D-galactosamine + polypeptide -> UDP + N-acetyl-alpha-D-galactosaminyl-polypeptide
Inhibitors (-): benzyl N-acetyl-alpha-D-galactosamine; not inhibited by by D-glucose or UDP-N-acetyl-alpha-D-galactosamine; N-acetyl-alpha-D-galactosamine (the acetylated enzyme is strongly inhibited by N-acetyl-alpha-D-galactosamine)
IC50: 10 mM for benzyl N-acetyl-alpha-D-galactosamine (acetylated wild type enzyme, at pH 7.4 and 37°C); 15 mM for N-acetyl-alpha-D-galactosamine (mutant enzyme K521Q, at pH 7.4 and 37°C); 20 mM for N-acetyl-alpha-D-galactosamine (acetylated wild type enzyme, at pH 7.4 and 37°C)
Variants: K521Q (the mutation enhances the carbohydrate specificity of lectin domain for alpha-GalNAc and results in reduced enzyme activity compared to the wild type enzyme)
Cloning: expressed in Sf9 insect cells
Purification: Co2+-charged resin column chromatography
Names used: polypeptide GalNAc-transferase-2; ppGalNAc-T2

Voglmeir, J.; Laurent, N.; Flitsch, S.L.; Oelgeschlaeger, M.; Wilson, I.B. Biological and biochemical properties of two Xenopus laevis N-acetylgalactosaminyltransferases with contrasting roles in embryogenesis (2015), Comp. Biochem. Physiol. B, 180, 40-47.
Organisms: Xenopus laevis
Substrates and products: UDP-N-acetyl-alpha-D-galactosamine + neuroglycan -> UDP + N-acetyl-alpha-D-galactosaminyl-neuroglycan; UDP-N-acetyl-alpha-D-galactosamine + polypeptide ActR-IIB -> UDP + N-acetyl-alpha-D-galactosaminyl-polypeptide ActR-IIB; UDP-N-acetyl-alpha-D-galactosamine + polypeptide EA2 -> UDP + N-acetyl-alpha-D-galactosaminyl-polypeptide EA2; UDP-N-acetyl-alpha-D-galactosamine + polypeptide Muc1fr1 -> UDP + N-acetyl-alpha-D-galactosaminyl-polypeptide Muc1fr1; UDP-N-acetyl-alpha-D-galactosamine + polypeptide Muc1fr2 -> UDP + N-acetyl-alpha-D-galactosaminyl-polypeptide Muc1fr2; UDP-N-acetyl-alpha-D-galactosamine + polypeptide Muc1fr3 -> UDP + N-acetyl-alpha-D-galactosaminyl-polypeptide Muc1fr3; UDP-N-acetyl-alpha-D-galactosamine + polypeptide Muc5Ac -> UDP + N-acetyl-alpha-D-galactosaminyl-polypeptide Muc5Ac; UDP-N-acetyl-alpha-D-galactosamine + polypeptide OPSS1 -> UDP + N-acetyl-alpha-D-galactosaminyl-polypeptide OPSS1; UDP-N-acetyl-alpha-D-galactosamine + polypeptide OPSS4 -> UDP + N-acetyl-alpha-D-galactosaminyl-polypeptide OPSS4; UDP-N-acetyl-alpha-D-galactosamine + polypeptide RNApII -> UDP + N-acetyl-alpha-D-galactosaminyl-polypeptide RNApII
Metals and ions: Ca2+ (stimulates activity to a lesser extent than Mn2+ or Co2+); Co2+ (isoform GalNAcT-16 prefers Co2+ over Mn2+); Fe2+ (stimulates activity to a lesser extent than Mn2+ or Co2+); Mg2+ (stimulates activity to a lesser extent than Mn2+ or Co2+); Mn2+ (isoform GalNAcT-6 prefers Mn2+ over Co2+); Ni2+ (stimulates activity to a lesser extent than Mn2+ or Co2+); Zn2+ (stimulates activity to a lesser extent than Mn2+ or Co2+)
Post-translational modification: glycoprotein (isoform GlaNac-T6 contains two potential N-glycosylation sites)
Subunits: x * 60000, isoform GalNac-T16, SDS-PAGE; x * 75000, isoform GalNac-T6, SDS-PAGE
Molecular weight: 60000 Da (x * 60000, isoform GalNac-T16, SDS-PAGE); 75000 Da (x * 75000, isoform GalNac-T6, SDS-PAGE)
pH optimum: 6 (below pH 6.0, the enzyme activity drops steeply, while above pH 7.0, the reduction of the activity occurs over a longer pH range)
Temperature optimum: 42 °C
Cloning: expressed in Pichia pastoris strain GS115
Names used: GalNAc-T16 (isoform); GalNAc-T6 (isoform); polypeptide N-acetylgalactosaminyltransferase

Kong, Y.; Joshi, H.J.; Schjoldager, K.T.; Madsen, T.D.; Gerken, T.A.; Vester-Christensen, M.B.; Wandall, H.H.; Bennett, E.P.; Levery, S.B.; Vakhrushev, S.Y.; Clausen, H. Probing polypeptide GalNAc-transferase isoform substrate specificities by in vitro analysis (2015), Glycobiology, 25, 55-65.
Organisms: Homo sapiens
Natural substrates and products: UDP-N-acetyl-alpha-D-galactosamine + polypeptide -> UDP + N-acetyl-alpha-D-galactosaminyl-polypeptide
Cloning: expressed in High Five insect cells
Purification: SP-Sepharose column chromatography and MonoQ or MonoS column chromatography
Names used: GalNAc-T1 (isoform); GalNAc-T11 (isoform); GalNAc-T12 (isoform); GalNAc-T14 (isoform); GalNAc-T16 (isoform); GalNAc-T2 (isoform); GalNAc-T3 (isoform); GalNAc-T4 (isoform); GalNAc-T5 (isoform); GalNAc-T7 (isoform); GalNAc-transferase; N-acetylgalactosaminyltransferase

Taus, C.; Lucini, C.; Sato, T.; Furukawa, K.; Grabherr, R.; Staudacher, E. Expression and characterization of the first snail-derived UDP-N-acetyl-alpha-D-galactosamine:polypeptide N-acetylgalactosaminyltransferase (2013), Glycoconj. J., 30, 825-833.
Organisms: Biomphalaria glabrata
Substrates and products: 2 UDP-N-acetyl-alpha-D-galactosamine + polypeptide Muc1a -> 2 UDP + N-acetyl-alpha-D-galactosaminyl-polypeptide Muc1a (sequence APPAHGVTSAPDTRPAPGC); 2 UDP-N-acetyl-alpha-D-galactosamine + polypeptide Muc1a' -> 2 UDP + N-acetyl-alpha-D-galactosaminyl-polypeptide Muc1a' (sequence AHGVTSAPDTR); UDP-N-acetyl-alpha-D-galactosamine + polypeptide Muc2 -> UDP + N-acetyl-alpha-D-galactosaminyl-polypeptide Muc2 (best acceptor polypeptide substrate with sequence PTTTPITTTTTVTPTPTPTGTQTK); UDP-N-acetyl-alpha-D-galactosamine + polypeptide Muc5Ac -> UDP + N-acetyl-alpha-D-galactosaminyl-polypeptide Muc5Ac (second best acceptor polypeptide with sequence GTTPSPVPTTSTTSAP)
Metals and ions: Ca2+ (stimulates activity to a lesser extent than Mn2+); Co2+ (stimulates activity to a lesser extent than Mn2+); Mg2+ (stimulates activity to a lesser extent than Mn2+); Mn2+ (best stimulator of activity)
Inhibitors (-): acetonitrile (10% (v/v) acetonitrile reduces enzyme activity to about 60%); Cu2+; EDTA (no activity in the presence of EDTA); Mn2+ (inhibitory at concentrations higher than 80 mM); addition of 5% (v/v) of acetonitrile or the addition of up to 10% (v/v) methanol or glycerol has no negative effect on enzyme activity
KM: 0.046 mM for UDP-N-acetyl-alpha-D-galactosamine (with polypeptide Muc2 as cosubstrate, at pH 6.0 and 37°C); 0.064 mM for polypeptide Muc2 (at pH 6.0 and 37°C)
Function: metabolism (the enzyme catalyzes the first step in mucin-type O-glycosylation)
Post-translational modification: glycoprotein (the enzyme is O-glycosylated but does not have any putative N-glycosylation sites)
Subunits: x * 65000, SDS-PAGE
Molecular weight: 65000 Da (x * 65000, SDS-PAGE)
pH optimum: 6-6.5
Temperature optimum: 37 °C (optimal incubation temperature for short assays up to 2 h)
Storage: -20 to 22°C, 72 h, no loss of activity; 37°C, 72 h, more than 90% loss of activity
Cloning: expressed in Sf9 insect cells
Names used: ppGalNAcT; UDP-GalNAc:polypeptide GalNAc transferase; UDP-N-acetyl-alpha-D-galactosamine:polypeptide N-acetylgalactosaminyltransferase

Taus, C.; Windwarder, M.; Altmann, F.; Grabherr, R.; Staudacher, E. UDP-N-acetyl-alpha-D-galactosamine:polypeptide N-acetylgalactosaminyl-transferase from the snail Biomphalaria glabrata - substrate specificity and preference of glycosylation sites (2014), Glycoconj. J., 31, 661-670.
Organisms: Biomphalaria glabrata
Substrates and products: 2 UDP-N-acetyl-alpha-D-galactosamine + polypeptide Muc1a -> 2 UDP + N-acetyl-alpha-D-galactosaminyl-polypeptide Muc1a (sequence APPAHGVTSAPDTRPAPGC); 2 UDP-N-acetyl-alpha-D-galactosamine + polypeptide Muc1a' -> 2 UDP + N-acetyl-alpha-D-galactosaminyl-polypeptide Muc1a' (sequence AHGVTSAPDTR); no activity with UDP-alpha-D-galactose, UDP-N-acetyl-alpha-D-glucoamine, GDP-fucose, UDP-xylose, UDP-glucuronic acid and CMP-neuraminic acid; UDP-N-acetyl-alpha-D-galactosamine + polypeptide -> UDP + N-acetyl-alpha-D-galactosaminyl-polypeptide (acceptor sites with adjacent proline residues are highly preferred, while other residues cause less pronounced effects. The enzyme clearly prefers threonine over serine in the in vitro assays); UDP-N-acetyl-alpha-D-galactosamine + polypeptide CHT 1 -> UDP + N-acetyl-alpha-D-galactosaminyl-polypeptide CHT 1 (sequence APPAHPGPTPGPRPAPG); UDP-N-acetyl-alpha-D-galactosamine + polypeptide CHT 10 -> UDP + N-acetyl-alpha-D-galactosaminyl-polypeptide CHT 10 (sequence APPAHPGPTIGPRPAPG); UDP-N-acetyl-alpha-D-galactosamine + polypeptide CHT 11 -> UDP + N-acetyl-alpha-D-galactosaminyl-polypeptide CHT 11 (sequence APPAHPGPTPRPRPAPG); UDP-N-acetyl-alpha-D-galactosamine + polypeptide CHT 12 -> UDP + N-acetyl-alpha-D-galactosaminyl-polypeptide CHT 12 (sequence APPAHHGPTPGPRPAPG); UDP-N-acetyl-alpha-D-galactosamine + polypeptide CHT 13 -> UDP + N-acetyl-alpha-D-galactosaminyl-polypeptide CHT 13 (sequence APPAHPVPTPGPRPAPG); UDP-N-acetyl-alpha-D-galactosamine + polypeptide CHT 14 -> UDP + N-acetyl-alpha-D-galactosaminyl-polypeptide CHT 14 (sequence APPAHPGLTPGPRPAPG); UDP-N-acetyl-alpha-D-galactosamine + polypeptide CHT 15 -> UDP + N-acetyl-alpha-D-galactosaminyl-polypeptide CHT 15 (sequence APPAHHVVTERYRPAPG); UDP-N-acetyl-alpha-D-galactosamine + polypeptide CHT 16 -> UDP + N-acetyl-alpha-D-galactosaminyl-polypeptide CHT 16 (sequence APPAHDFVTPAPRPAPG); UDP-N-acetyl-alpha-D-galactosamine + polypeptide CHT 17 -> UDP + N-acetyl-alpha-D-galactosaminyl-polypeptide CHT 17 (sequence APPAHDFPTPAPRPAPG); UDP-N-acetyl-alpha-D-galactosamine + polypeptide CHT 18 -> UDP + N-acetyl-alpha-D-galactosaminyl-polypeptide CHT 18 (sequence APPAHPFVTPAPRPAPG); UDP-N-acetyl-alpha-D-galactosamine + polypeptide CHT 19 -> UDP + N-acetyl-alpha-D-galactosaminyl-polypeptide CHT 19 (sequence APPAHIFVTPAPRPAPG); UDP-N-acetyl-alpha-D-galactosamine + polypeptide CHT 2 -> UDP + N-acetyl-alpha-D-galactosaminyl-polypeptide CHT 2 (sequence APPAHPGVTPGPRPAPG); UDP-N-acetyl-alpha-D-galactosamine + polypeptide CHT 20 -> UDP + N-acetyl-alpha-D-galactosaminyl-polypeptide CHT 20 (sequence APPAHVFVTPAPRPAPG); UDP-N-acetyl-alpha-D-galactosamine + polypeptide CHT 21 -> UDP + N-acetyl-alpha-D-galactosaminyl-polypeptide CHT 21 (sequence APPAHDGVTPAPRPAPG); UDP-N-acetyl-alpha-D-galactosamine + polypeptide CHT 22 -> UDP + N-acetyl-alpha-D-galactosaminyl-polypeptide CHT 22 (sequence APPAHPGPTPAPRPAPG); UDP-N-acetyl-alpha-D-galactosamine + polypeptide CHT 23 -> UDP + N-acetyl-alpha-D-galactosaminyl-polypeptide CHT 23 (sequence PSSSPISSSSSVSPSPSPSGSQSK); UDP-N-acetyl-alpha-D-galactosamine + polypeptide CHT 3 -> UDP + N-acetyl-alpha-D-galactosaminyl-polypeptide CHT 3 (sequence APPAHPGPTPGYRPAPG); UDP-N-acetyl-alpha-D-galactosamine + polypeptide CHT 4 -> UDP + N-acetyl-alpha-D-galactosaminyl-polypeptide CHT 4 (sequence APPAHPGPTPGHRPAPG); UDP-N-acetyl-alpha-D-galactosamine + polypeptide CHT 5 -> UDP + N-acetyl-alpha-D-galactosaminyl-polypeptide CHT 5 (sequence APPAHPGPTPGHRPAPG); UDP-N-acetyl-alpha-D-galactosamine + polypeptide CHT 6 -> UDP + N-acetyl-alpha-D-galactosaminyl-polypeptide CHT 6 (sequence APPAHPGVTPGYRPAPG); UDP-N-acetyl-alpha-D-galactosamine + polypeptide CHT 7 -> UDP + N-acetyl-alpha-D-galactosaminyl-polypeptide CHT 7 (sequence APPAHPGITPGPRPAPG); UDP-N-acetyl-alpha-D-galactosamine + polypeptide CHT 8 -> UDP + N-acetyl-alpha-D-galactosaminyl-polypeptide CHT 8 (sequence APPAHPGFTPGPRPAPG); UDP-N-acetyl-alpha-D-galactosamine + polypeptide CHT 9 -> UDP + N-acetyl-alpha-D-galactosaminyl-polypeptide CHT 9 (sequence APPAHPGPTEGPRPAPG)
Substrates and products: UDP-N-acetyl-alpha-D-galactosamine + polypeptide Muc2 -> UDP + N-acetyl-alpha-D-galactosaminyl-polypeptide Muc2 (best substrate with sequence PTTTPITTTTTVTPTPTPTGTQTK); UDP-N-acetyl-alpha-D-galactosamine + polypeptide Muc5Ac -> UDP + N-acetyl-alpha-D-galactosaminyl-polypeptide Muc5Ac (sequence GTTPSPVPTTSTTSAP)
Cloning: expressed in Sf9 insect cells
Names used: N-acetyl-alpha-D-galactosamine:polypeptide N-acetylgalactosaminyl-transferase; ppGalNAcT

Gerken, T.A.; Revoredo, L.; Thome, J.J.; Tabak, L.A.; Vester-Christensen, M.B.; Clausen, H.; Gahlay, G.K.; Jarvis, D.L.; Johnson, R.W.; Moniz, H.A.; Moremen, K. The lectin domain of the polypeptide GalNAc transferase family of glycosyltransferases (ppGalNAc Ts) acts as a switch directing glycopeptide substrate glycosylation in an N- or C-terminal direction, further controlling mucin type O-glycosylation (2013), J. Biol. Chem., 288, 19900-19914.
Organisms: Bos taurus, Homo sapiens
Substrates and products: UDP-N-acetyl-alpha-D-galactosamine + polypeptide GPIV -> UDP + N-acetyl-alpha-D-galactosaminyl-polypeptide GPIV (preferred substrate) [Bos taurus]; UDP-N-acetyl-alpha-D-galactosamine + polypeptide GPIV -> UDP + N-acetyl-alpha-D-galactosaminyl-polypeptide GPIV (preferred substrate for isoforms ppGalNAc T2, T5, T13, T14, and T16) [Homo sapiens]; UDP-N-acetyl-alpha-D-galactosamine + polypeptide GPIV-C -> UDP + N-acetyl-alpha-D-galactosaminyl-polypeptide GPIV-C [Homo sapiens]; UDP-N-acetyl-alpha-D-galactosamine + polypeptide GPV -> UDP + N-acetyl-alpha-D-galactosaminyl-polypeptide GPV [Bos taurus]; UDP-N-acetyl-alpha-D-galactosamine + polypeptide GPV -> UDP + N-acetyl-alpha-D-galactosaminyl-polypeptide GPV (preferred substrate for isoforms ppGalNAc T3, T5, T6, T13, and T16) [Homo sapiens]; UDP-N-acetyl-alpha-D-galactosamine + polypeptide GPV-C -> UDP + N-acetyl-alpha-D-galactosaminyl-polypeptide GPV-C [Homo sapiens, Bos taurus]
Cloning: expressed in Sf9 insect cells [Bos taurus]; expressed in Sf9 insect cells Pichia pastoris G115 cells [Homo sapiens]
Purification: Ni-NTA-agarose column chromatography and MonoQ column chromatography [Homo sapiens]
Names used: polyppetide GalNAc transferase [Homo sapiens, Bos taurus]; ppGalNAc T1 (isoform) [Bos taurus]; ppGalNAc T13 (isoform) [Homo sapiens]; ppGalNAc T16 (isoform) [Homo sapiens]; ppGalNAc T2 (isoform) [Homo sapiens]; ppGalNAc T3 (isoform) [Homo sapiens]; ppGalNAc T5 (isoform) [Homo sapiens]; ppGalNAc T6 (isoform) [Homo sapiens]

Song, L.; Bachert, C.; Schjoldager, K.T.; Clausen, H.; Linstedt, A.D. Development of isoform-specific sensors of polypeptide GalNAc-transferase activity (2014), J. Biol. Chem., 289, 30556-30566.
Organisms: Homo sapiens
Substrates and products: UDP-N-acetyl-alpha-D-galactosamine + polypeptide angiopoietin-like 3 -> UDP + N-acetyl-alpha-D-galactosaminyl-polypeptide angiopoietin-like 3; UDP-N-acetyl-alpha-D-galactosamine + polypeptide FGF23 -> UDP + N-acetyl-alpha-D-galactosaminyl-polypeptide FGF23
Localisation: Golgi apparatus
Source tissue: HEK-293 cell (HEK293 controls and HEK cells deleted for GalNAc-T2 or GalNAc-T3)
Names used: GalNAc-T2 (isoform); GalNAc-T3 (isoform); polypeptide GalNAc-transferase